Schematic illustrates the signaling pathways involved in wound repair
Proanthocyanidin capsules remodel the ROS microenvironment via regulating MAPK signaling for accelerating diabetic wound healing. Shaoyin Wei, et al. Mater Today Bio. 2025 Apr;31(NA). PMC11786704, F6

The schematic illustrates the signaling pathways involved in wound repair. (A) Schematic diagram of wound healing. (B) Schematic diagram of PC capsule regulatory signaling pathways

Candidate Homo sapiens genes, from OCR of the figure and alias matching: GCGR, GCG, PC, JUN, BAX, MT-CO2
